LAMTOR1 (late endosomal/lysosomal adaptor, MAPK and MTOR activator 1)
Signalling relations curated in SPIKE. Organism: Homo sapiens.

- Interacts with: CCDC90B (Y2H) [PMID 16169070]; EEF1A1 (Y2H) [PMID 16169070]; ABCF3 (Y2H) [PMID 16169070]